Propanediol utilization (SEED subsystem)

Functional roles, each with the reactions it catalyses.

Cob(II)alamin reductase
  rxn00074: NAD + 2 Cbl <=> NADH + 2 Vitamin B12r
Phosphate acetyltransferase (EC 2.3.1.8)
  rxn00173: Phosphate + Acetyl-CoA <=> CoA + Acetylphosphate
  rxn00670: Phosphate + Propionyl-CoA <=> CoA + Propionyl phosphate
Glycerol dehydratase large subunit (EC 4.2.1.30)
  rxn00768: Glycerol => H2O + 3-Hydroxypropanal
  rxn00769: Glycerol => H2O + Lactaldehyde
Glycerol dehydratase medium subunit (EC 4.2.1.30)
  rxn00768: Glycerol => H2O + 3-Hydroxypropanal
  rxn00769: Glycerol => H2O + Lactaldehyde
Glycerol dehydratase small subunit (EC 4.2.1.30)
  rxn00768: Glycerol => H2O + 3-Hydroxypropanal
  rxn00769: Glycerol => H2O + Lactaldehyde
Putative iron-containing NADPH-dependent propanol dehydrogenase
  rxn01879: NADP + 1,2-Propanediol <=> NADPH + H+ + Lactaldehyde
Propionate kinase, propanediol utilization (EC 2.7.2.1)
  rxn00985: ATP + Propionate <=> ADP + Propionyl phosphate
Propanediol dehydratase large subunit (EC 4.2.1.28)
  rxn01709: 1,2-Propanediol => H2O + Propanal
Propanediol dehydratase medium subunit (EC 4.2.1.28)
  rxn01709: 1,2-Propanediol => H2O + Propanal
Propanediol dehydratase small subunit (EC 4.2.1.28)
  rxn01709: 1,2-Propanediol => H2O + Propanal
CoA-acylating propionaldehyde dehydrogenase
  rxn09944: NAD + CoA + Propanal <=> NADH + H+ + Propionyl-CoA

Class: Carbohydrates > Sugar alcohols